Reaction catalysed:
- cholest-4-en-3-one + 6 reduced [2Fe-2S]-[ferredoxin] + 3 O2 + 5 H(+) = (25S)-3-oxocholest-4-en-26-oate + 6 oxidized [2Fe-2S]-[ferredoxin] + 4 H2O
Rhea reactions: cholest-4-en-3-one + 6 reduced [2Fe-2S]-[ferredoxin] + 3 O2 + 5 H(+) = (25S)-3-oxocholest-4-en-26-oate + 6 oxidized [2Fe-2S]-[ferredoxin] + 4 H2O (RHEA:51564)
Cofactors recorded on its proteins: heme (5)
Pathways recorded on its proteins:
- Steroid metabolism; cholesterol degradation (4)

Swiss-Prot proteins (5 in 5 organisms):
- Mycobacterium bovis (strain ATCC BAA-935 / AF2122/97): cyp125 (P63710)
- Mycobacterium tuberculosis (strain ATCC 25618 / H37Rv): cyp125 (P9WPP1)
- Mycobacterium tuberculosis (strain CDC 1551 / Oshkosh): cyp125 (P9WPP0)
- Mycolicibacterium smegmatis (strain ATCC 700084 / mc(2)155) (Mycobacterium smegmatis): cyp125 (A0R4Y3)
- Rhodococcus jostii (strain RHA1): cyp125 (Q0S7M1)

This is EC 1.14.15.29, cholest-4-en-3-one 26-monooxygenase [(25S)-3-oxocholest-4-en-26-oate forming].
Other names: cholest-4-en-3-one 26-monooxygenase; cholest-4-en-3-one 27-monooxygenase; CYP125; CYP125A1
Class: Oxidoreductases (EC 1.-.-.-) > Acting on paired donors, with incorporation or reduction of molecular oxygen. The oxygen incorporated need not be derived from O2 (EC 1.14.-.-) > With reduced iron-sulfur protein as one donor, and incorporation of one atom of oxygen (EC 1.14.15.-)
Comments:
- A cytochrome P450 (heme-thiolate) protein found in several bacterial pathogens.
- The enzyme is involved in degradation of the host's cholesterol.
- It catalyzes the hydroxylation of the C-26 carbon, followed by oxidation of the alcohol to the carboxylic acid via the aldehyde intermediate, initiating the degradation of the alkyl side-chain of cholesterol.
- The products are exclusively in the (25S) conformation.
- The enzyme also accepts cholesterol as a substrate. cf. EC 1.14.15.28.
- Formerly EC 1.14.13.141.
